ARL3 (Homo sapiens): relations recorded in Comparative Toxicogenomics Database
This database curates links between chemicals and genes. Its gene-to-gene pairs are inferred by rule, often only because both genes are linked to the same chemical, so the cited papers may not show a direct effect.

ARL3 has its expression controlled by FGF2 [PMID 37664457]; NOG [PMID 27188386]; PPARA [PMID 19710929].
ARL3 has its state changed by AQP7 [PMID 11972053, 32406909]; AQP9 [PMID 11972053, 19341753, 32406909]; AS3MT [PMID 28537708, 32406909]; CTSL [PMID 23968587, 32406909]; GSTO1 [PMID 16930657, 32406909]; OGA; PNP [PMID 12928150, 19248796, 32406909]; SLCO1B1 [PMID 16479312, 32406909].
ARL3 is affected by 17beta-estradiol [PMID 16474171]; 2-methylcholine [PMID 21179406]; 3-methylcholanthrene [PMID 20348232]; Enterolactone [PMID 19167446]; Lactic Acid [PMID 30851411]; Resveratrol [PMID 19167446]; all-trans-retinoic acid [PMID 33167477]; aristolochic acid A [PMID 33212167]; arsenite(3-) [PMID 32406909]; benzo[a]pyrene [PMID 27901495]; bis(2-ethylhexyl) phthalate [PMID 31163220]; bisphenol A [PMID 16474171, 37567409]; cadmium dichloride [PMID 24527689]; cobalt dichloride [PMID 19376846]; copper(II) sulfate [PMID 19549813]; coumestrol [PMID 19167446]; dicrotophos [PMID 28302478]; dorsomorphin [PMID 27188386]; entinostat [PMID 26272509, 27188386]; enzyme inhibitor [PMID 23301498]; genistein [PMID 16474171, 18847459]; hydroquinone [PMID 31256213]; ivermectin [PMID 32959892]; paracetamol [PMID 21420995]; pirinixic acid [PMID 19710929].
ARL3 is affected by polychlorobiphenyl [PMID 16474171]; silicon dioxide [PMID 25895662]; sodium dichromate [PMID 17685462]; trichostatin A [PMID 28542535]; valproic acid [PMID 29154799].
ARL3 is in a complex with AHR; G3BP1.